Atp6v1c1 (MGI:MGI:1913585)
Organism: Mus musculus
Type: Gene Ontology causal activity model

Annotated activities:
- Atp6v1c1 has proton-transporting ATPase activity, rotational mechanism [direct assay: PMID 12527205]